Cellular senescence and apoptosis mechanisms in the progression of osteoarthritis
Osteoarthritis: Mechanisms and Therapeutic Advances. Wei Liu, et al. MedComm (2020). 2025 Aug;6(8). PMC12314552, F2

Cellular senescence and apoptosis mechanisms in the progression of osteoarthritis. (A) Risk factors, pathogenesis, and common treatments for OA. Reproduced with permission from Ref. [50], Copyright 2023, Springer Nature. (B) There are two pathways of apoptosis, the extrinsic and intrinsic pathways. The extrinsic (death receptor) apoptosis pathway involves the binding of death receptor ligands to members of the death receptor family (members of the tumor necrosis receptor superfamily) and intracellular signaling, which activates the intrinsic (also known as the mitochondrial) apoptosis pathway. Reproduced with permission from Ref. [25], Copyright 2023, Springer Nature. (C) PPARγ downregulates the production of inducible nitric oxide synthase, inhibits the generation of ROS, maintains the stability of MMPs, and blocks the activation of caspase‐9 and caspase‐3. Reproduced with permission from Ref. [27], Copyright 2024, Springer Nature. (D) Monotropein inhibits the degradation of the cartilage matrix and apoptosis of chondrocytes in both in vitro and in vivo models of osteoarthritis by targeting the NF‐κB signaling pathway. Reproduced with permission from Ref. [33], Copyright 2023, Springer Nature. (E) The autophagy and metabolism of chondrocytes are regulated by the AMPK and mTOR signaling pathways. Reproduced with permission from Ref. [38], Copyright 2023, Elsevier

Possible Homo sapiens genes, matched automatically to the figure's text: MSC, MMP13, CAMKK2, AN
